Caption: Hormonal regulation of preantral follicle growth. Selective primordial follicles develop to the primary stage under the control of AKT and mTOR signaling (initial recruitment), whereas most primordial follicles remain arrested by dormancy factors. Once initiated to growth, primordial follicles develop through primary and secondary stages before acquiring an antral cavity. Although most early antral follicles undergo atresia, select antral follicles supported by cyclic changes in pituitary FSH and LH reach the preovulatory stage, capable of releasing mature oocytes after ovulation for fertilization (cyclic recruitment) (). In addition to the well-studied role of FSH on antral follicle growth (above the dashed line), FSH also regulates preantral follicle growth, together with a large number of oocyte- and granulosa cell-derived paracrine factors (below the dashed line). Furthermore, development of preantral and antral follicle is restrained by the inhibitory Hippo signaling pathway.
Paper: Intraovarian Control of Early Folliculogenesis. Aaron J. W. Hsueh, et al. Endocr Rev. 2015 Feb;36(1):1-24. PMC4309737, Figure 1
Pathway figure: Hormonal regulation of preantral follicle growth
